# Hdgf (heparin binding growth factor)

Organism: Mus musculus
Source: TRRUST v2
Content: regulatory links found by sentence-based text mining and checked by hand

Activated targets (2):
- Vegfa (vascular endothelial growth factor A): PMID 14662017
- Vegfb (vascular endothelial growth factor B): PMID 14662017
